One subsystem of iECED1_1282, a genome-scale metabolic model of Escherichia coli ED1a: 3 reactions and 3 genes.

1. Piperideine dehydrogenase, EC 1.5.1
   2 H2O + NAD+ + Piperideine → 5-Aminopentanoate + H+ + NADH  (cytosol)
   Genes: garR

2. Glutarate-semialdehyde:NAD+ oxidoreductase, EC 1.2.1.20
   H2O + NAD+ + 5-Oxopentanoate ⇌ Glutarate + 2 H+ + NADH  (cytosol)
   Genes: gabD

3. Glutaryl-CoA synthetase, EC 6.2.1.6
   ATP + CoA + Glutarate → ADP + Glutaryl-CoA mitochondria + Phosphate  (cytosol)
   Genes: sucD

Subsystem: Lysine Metabolism